MNXR161419: Phospholipid: diacylglycerol acyltransferase (16:1(9Z)/14:0/18:3(6Z,9Z,12Z))

Reaction: 1,2-Diacyl-sn-glycerol(16:1(9Z)/14:0) + Phosphatidylethanolamine(14:0/18:3(6Z,9Z,12Z)) = Triacylglycerol (16:1(9Z)/14:0/18:3(6Z,9Z,12Z)) + 1-tetradecanoyl-sn-glycero-3-phosphoethanolamine
Not balanced or not checked.
Compounds:
- 1,2-Diacyl-sn-glycerol(16:1(9Z)/14:0) (MNXM1091519; biggM:12dgr1619Z140)
- Phosphatidylethanolamine(14:0/18:3(6Z,9Z,12Z)) (MNXM1093841; biggM:pe140183n6)
- Triacylglycerol (16:1(9Z)/14:0/18:3(6Z,9Z,12Z)) (MNXM1094189; biggM:tag1619Z140183n6)
- 1-tetradecanoyl-sn-glycero-3-phosphoethanolamine (MNXM1369092; chebi:84299), C19H40NO7P, charge 0, SMILES CCCCCCCCCCCCCC(=O)OC[C@@H](O)COP(=O)([O-])OCC[NH3+]

The same reaction in each source database:
- BiGG PLDAGAT_HDE_MYRS_GLNA_PE_9_c (Phospholipid: diacylglycerol acyltransferase (16:1(9Z)/14:0/18:3(6Z,9Z,12Z))): 1-Acyl-sn-glycero-3-phosphoethanolamine (n-C14:0) + Triacylglycerol (16:1(9Z)/14:0/18:3(6Z,9Z,12Z)) = 1,2-Diacyl-sn-glycerol(16:1(9Z)/14:0) + Phosphatidylethanolamine(14:0/18:3(6Z,9Z,12Z))
